A compound

Properties:
- Formula: C13H16O2
- Exact mass: 204.115
- Mol weight: 204.2649

Name of this compound: Plastoquinone-1
KEGG compound C16694

Cross-references:
- PubChem: 51091016
- ChEBI: 80663
- NIKKAJI: J701.527E
